Enterobacteria phage S-adenosyl-L-methionine lyase
KEGG ortholog K21534
Symbol: SAMase
EC: 4.4.1.42

Functional classification
  KEGG Orthology (KO) > Brite Hierarchies > Viral protein families > Viral proteins
  Enzymes > 4. Lyases > 4.4  Carbon-sulfur lyases > 4.4.1  Carbon-sulfur lyases (only sub-subclass identified to date) > 4.4.1.42  S-adenosyl-L-methionine lyase
  Viral proteins > dsDNA viruses (phages) > Escherichia phage

References
  Hughes JA et al. Nucleotide sequence and analysis of the coliphage T3 S-adenosylmethionine hydrolase gene and its surrounding ribonuclease III processing sites. Nucleic Acids Res 15:717-29 (1987) PMID:3547328
  Studier FW and Movva NR. SAMase gene of bacteriophage T3 is responsible for overcoming host restriction. J Virol 19:136-45 (1976) PMID:781304
